deoxymupirocin F (cpd33322) in ModelSEED biochemistry

formula C26H41O8, charge -1, mass 481.605; SMILES C/C(=C\C(=O)OCCCCCCCCC(=O)[O-])C[C@@H]1OC[C@H](C/C=C/[C@@H](C)[C@H](C)O)C(=O)[C@H]1O; InChIKey TWMBWHWFDNILHM-NDUXWHGBSA-M

MetaCyc CPD-21466

Formed in:
- NADP + pseudomonate C <=> NADPH + H+ + deoxymupirocin F (rxn46866)
Consumed in:
- NADP + deoxymupirocin F <=> NADPH + H+ + deoxymupirocin C (rxn41431)